Ortholog: Ras homolog enriched in brain
KEGG ortholog K07208
Symbol: RHEB

[Pathways]
- Phospholipase D signaling pathway (map04072)
- Autophagy - animal (map04140)
- mTOR signaling pathway (map04150)
- PI3K-Akt signaling pathway (map04151)
- AMPK signaling pathway (map04152)
- Longevity regulating pathway (map04211)
- Cellular senescence (map04218)
- Thermogenesis (map04714)
- Insulin signaling pathway (map04910)
- Thyroid hormone signaling pathway (map04919)
- Human cytomegalovirus infection (map05163)
- Human papillomavirus infection (map05165)
- Herpes simplex virus 1 infection (map05168)
- Choline metabolism in cancer (map05231)

[Functional classification]
- KEGG Orthology (KO) > Brite Hierarchies > Protein families: signaling and cellular processes > GTP-binding proteins
- GTP-binding proteins > Small (monomeric) G-proteins > Ras Family > Rheb

[Genes in model organisms]
- Homo sapiens (human): RHEB
- Mus musculus (house mouse): Rheb
- Drosophila melanogaster (fruit fly): Rheb
- Caenorhabditis elegans (nematode): rheb-1
- Saccharomyces cerevisiae (budding yeast): RHB1
- Rattus norvegicus (rat): Rheb
- Danio rerio (zebrafish): rheb, rhebl1
- Schizosaccharomyces pombe (fission yeast): rhb1

[References]
- Gromov PS et al. A novel approach for expression cloning of small GTPases: identification, tissue distribution and chromosome mapping of the human homolog of rheb. FEBS Lett 377:221-6 (1995) PMID:8543055
- Inoki K et al. Rheb GTPase is a direct target of TSC2 GAP activity and regulates mTOR signaling. Genes Dev 17:1829-34 (2003) doi:10.1101/gad.1110003
